7α-hydroxypregnenolone synthesis in the brain, decreased leads to Locomotor activity, decreased
Key event relationship 1495, AOP-Wiki
Upstream event: 7α-hydroxypregnenolone synthesis in the brain, decreased
Downstream event: Locomotor activity, decreased

Taxa (evidence): Japanese quail, Cynops pyrrhogaster, Oncorhynchus keta
Life stages: Adult, reproductively mature (high)
Sex: Male

Part of:
- Inhibition of CYP7B activity leads to decreased reproductive success via decreased locomotor activity (AOP 218)

Description:
The presence of 7α-hydroxypregnenolone in the brain is associated with locomotor activity in the salmon and in the male bird and newt. 7α-hydroxypregnenolone is a neurosteroid synthesized from pregnenolone by CYP7B in vertebrates including bird, newt, and fish. When 7α-hydroxypregnenolone concentration increases in the brain (endogenous or exogenous), these animals become active. Oppositely, decreased synthesis of 7α-hydroxypregnenolone limits locomotor activity (Matsunaga et al., 2004).
The importance of 7α-hydroxypregnenolone synthesis is sex dependent in bird and newt. In these species, only male locomotor activity is influenced by the neurosteroid (Matsunaga et al., 2004, Tsutsui et al., 2008). However, both male and female are affected by 7α-hydroxypregnenolone in salmon (haraguchi et al., 2015).
It was known before that locomotor activity in vertebrates fluctuated over a circadian and/or seasonal cycle, although the full mechanism was elusive (Saper et al., 2005). The discovery of 7α-hydroxypregnenolone activity in the brain allowed a better understanding of the locomotor activity regulation in the context of cyclic variations of the environment.

Biological plausibility:
The relationship between 7α-hydroxypregnenolone and locomotor activity is clearly established in quail, newt and salmon. However, the regulation of its synthesis differs in these species.
In diurnal bird such as quail, melatonin secretion during nighttime inhibits 7α-hydroxypregnenolone synthesis which is reflected by the decreased locomotor activity. Under daylight condition, melatonin secretion is abolished which induces an increase in 7α-hydroxypregnenolone and stimulates locomotor activity (Tsutsui et al., 2008).
Oppositely, newt is a nocturnal animal and melatonin secretion acts as an inducer of 7α-hydroxypregnenolone synthesis. Consequently, 7α-hydroxypregnenolone is elevated at night and drives locomotor activity (Koyama et al., 2009).
7α-hydroxypregnenolone concentration is also dependent on the peptide hormone prolactin secreted by the adenohypophysis, at least in male newt. Prolactin is a neuropeptide which secretion varies according to season. In newt, breeding season is characterized by an elevation of locomotor activity which correlates with a peak in brain prolactin concentration.
It is plausible that prolactin induces the same increase in locomotor activity in salmon during homing migration. During this period, both prolactin and CYP7B (7α-hydroxypregnenolone) are known to peak (Haraguchi et al., 2015; Onuma et al., 2010).

Empirical evidence:
- Intracranial injection of 7α-hydroxypregnenolone induced a significant increase in salmon, male quail and newt locomotor activity. The same injection had no effect on female quail and newt (Haraguchi et al., 2015).
- Intracranial injection of ketoconazole, an inhibitor of 7α-hydroxypregnenolone synthesis, in male quail and newt decreases locomotor activity. The same injection had no effect on female quail and newt (Matsunaga et al., 2004, Tsutsui et al., 2008).
- Intracranial delivery of melatonin, an inhibitor of 7α-hydroxypregnenolone synthesis, decreases locomotor activity in male quail (Tsutsui et al., 2008).
- The concentration of 7α-hydroxypregnenolone in the male quail diencephalon is high between 7 AM and 1 PM and peaks at 11 AM. The locomotor activity follows the same pattern. However, the concentration of 7α-hydroxypregnenolone in the female brain is constantly low which correlates with their low locomotor activity.
- Decreased 7α-hydroxypregnenolone in the salmon brain induced by aminoglutethimide (an inhibitor of CYP11A which induces a depletion of pregnenolone and a concurrent decline in 7α-hydroxypregnenolone concentration) abolishes salmon homing migration (Haraguchi et al., 2015).

Uncertainties and inconsistencies:
No inconsistency was reported so far.

Quantitative understanding:
- 7α-hydroxypregnenolone injected in the quail brain (0, 10, or 100 ng) induced a dose-dependent increase of locomotor activity (Tsutsui et al., 2008).
- The same experiment was conducted in the newt using 0.1, 0.5, or 1 ng. A dose-dependent increase of locomotor activity was observed (Matsunaga et al., 2004).
- The same experiment was conducted in the chicken using 0.10, or 200 ng. A dose-dependent increase of locomotor activity was observed (Hatori et al., 2011).

References:
Haraguchi, S., Yamamoto, Y., Suzuki, Y., Hyung Chang, J., Koyama, T., Sato, M., Mita, M., Ueda, H., and Tsutsui, K. (2015). 7alpha-Hydroxypregnenolone, a key neuronal modulator of locomotion, stimulates upstream migration by means of the dopaminergic system in salmon. Sci Rep 5, 12546.
Hatori M, Hirota T, Iitsuka M, et al. Light-dependent and circadian clock-regulated activation of sterol regulatory element-binding protein, X-box-binding protein 1, and heat shock factor pathways. Proc Natl Acad Sci U S A. 2011;108:4864–9
Koyama, T., Haraguchi, S., Vaudry, H., and Tsutsui, K. (2009). Diurnal changes in the synthesis of the neurosteroid 7alpha-hydroxypregnenolone stimulating locomotor activity in newts. Ann N Y Acad Sci 1163, 444-447.
Matsunaga, M., Ukena, K., Baulieu, E.E., and Tsutsui, K. (2004). 7alpha-Hydroxypregnenolone acts as a neuronal activator to stimulate locomotor activity of breeding newts by means of the dopaminergic system. Proc Natl Acad Sci U S A 101, 17282-17287.
Onuma, T.A., Ban, M., Makino, K., Katsumata, H., Hu, W., Ando, H., Fukuwaka, M.A., Azumaya, T., and Urano, A. (2010). Changes in gene expression for GH/PRL/SL family hormones in the pituitaries of homing chum salmon during ocean migration through upstream migration. Gen Comp Endocrinol 166, 537-548.
Saper, C.B., Lu, J., Chou, T.C., and Gooley, J. (2005). The hypothalamic integrator for circadian rhythms. Trends Neurosci 28, 152-157.
Tsutsui, K., Inoue, K., Miyabara, H., Suzuki, S., Ogura, Y., and Haraguchi, S. (2008). 7Alpha-hydroxypregnenolone mediates melatonin action underlying diurnal locomotor rhythms. J Neurosci 28, 2158-2167.